Regulated entity: RHEB
Type: protein
Organism: Homo sapiens
Identifier: Q15382
Protein name: GTP-binding protein Rheb

Curated causal relations that act on it:
- BNIP3 (BCL2/adenovirus E1B 19 kDa protein-interacting protein 3) down-regulates RHEB by binding.
  Evidence (PMID 17928295; Homo sapiens): Bnip3, a hypoxia-inducible bcl-2 homology 3 domain-containing protein, directly binds rheb and inhibits the mtor pathway. Bnip3 decreases rheb gtp levels in a manner depending on the binding to rheb.
- TSC1 (Hamartin) down-regulates the activity of RHEB by binding.
  Evidence (PMID 20006481; Homo sapiens): Tsc1 and tsc2 proteins, which together inhibit rheb through the gap activity of tsc2.
- TSC (complex: TSC2, TSC1) down-regulates the activity of RHEB as a GTPase-activating protein.
  Evidence (PMID 15340059; Homo sapiens): Tsc2 functions as a gap to inhibit rheb activity. Tsc2 displays gap (gtpase-activating protein) activity specifically towards the small g protein rheb and inhibits its ability to stimulate the mtor signaling pathway. It has recently been shown that tsc2 has gtpase-activating protein (gap) activity towards the ras family small gtpase rheb (ras homolog enriched in brain), and tsc1/2 antagonizes the mtor signaling pathway via stimulation of gtp hydrolysis of rheb.
- TSC2 (Tuberin) down-regulates the activity of RHEB as a GTPase-activating protein.
  Evidence (PMID 15340059; Homo sapiens, brain): Tsc2 functions as a gap to inhibit rheb activity. Tsc2 displays gap (gtpase-activating protein) activity specifically towards the small g protein rheb and inhibits its ability to stimulate the mtor signaling pathway. It has recently been shown that tsc2 has gtpase-activating protein (gap) activity towards the ras family small gtpase rheb (ras homolog enriched in brain), and tsc1/2 antagonizes the mtor signaling pathway via stimulation of gtp hydrolysis of rheb.
- MAPKAPK5 (MAP kinase-activated protein kinase 5) down-regulates the activity of RHEB by phosphorylation at Ser130 (LHMERVIsYEEGKAL).
  Evidence (PMID 21336308; Homo sapiens, HEK-293 cell): Phosphorylation of Rheb at Ser 130 by PRAK impairs the nucleotide-binding ability of Rheb and inhibits Rheb-mediated mTORC1 activation.